N-[4-[[4-(4-methyl-1-piperazinyl)-6-[(5-methyl-1H-pyrazol-3-yl)amino]-2-pyrimidinyl]thio]phenyl]cyclopropanecarboxamide
Type: chemical
Organism: Homo sapiens
Identifier: CHEBI:91336

Targets:
1. N-[4-[[4-(4-methyl-1-piperazinyl)-6-[(5-methyl-1H-pyrazol-3-yl)amino]-2-pyrimidinyl]thio]phenyl]cyclopropanecarboxamide (chemical) down-regulates AURKA by chemical inhibition. Other
2. N-[4-[[4-(4-methyl-1-piperazinyl)-6-[(5-methyl-1H-pyrazol-3-yl)amino]-2-pyrimidinyl]thio]phenyl]cyclopropanecarboxamide (chemical) down-regulates the activity of AURKA by chemical inhibition. PMID 22037378
3. N-[4-[[4-(4-methyl-1-piperazinyl)-6-[(5-methyl-1H-pyrazol-3-yl)amino]-2-pyrimidinyl]thio]phenyl]cyclopropanecarboxamide (chemical) down-regulates AURKB by chemical inhibition. Other
4. N-[4-[[4-(4-methyl-1-piperazinyl)-6-[(5-methyl-1H-pyrazol-3-yl)amino]-2-pyrimidinyl]thio]phenyl]cyclopropanecarboxamide (chemical) down-regulates the activity of AURKB by chemical inhibition. PMID 22037378
5. N-[4-[[4-(4-methyl-1-piperazinyl)-6-[(5-methyl-1H-pyrazol-3-yl)amino]-2-pyrimidinyl]thio]phenyl]cyclopropanecarboxamide (chemical) down-regulates the activity of AURKC by chemical inhibition. PMID 22037378
6. N-[4-[[4-(4-methyl-1-piperazinyl)-6-[(5-methyl-1H-pyrazol-3-yl)amino]-2-pyrimidinyl]thio]phenyl]cyclopropanecarboxamide (chemical) down-regulates AURKC by chemical inhibition. Other